Text mining of the figure suggests these Homo sapiens genes: FANCE, NDUFAB1, FAS

Caption: A, All fatty acid synthesis mechanisms follow a similar sequence of enzymatic reactions. A starter molecule is transferred to the phosphopantetheinyl group on ACP or CoA. The starter is then elongated by two carbon atoms and involving a four-reaction mechanism: decarboxylative condensation with a malonyl group by a synthase, reduction by a ketoreductase, dehydration by a dehydratase and reduction by an enoyl reductase. The product is released, or condensation with another malonyl group initiates the next round of elongation. B, Fatty acid synthase type I. All enzymes are domains of a single polypeptide (note that the apicomplexan FASI has a more complex multimodular architecture). C, Fatty acid synthase type II. All enzymes are encoded as individual proteins. D, Fatty acid elongation pathway. The system consists of enzymes encoded as individual proteins, acting on a CoA-bound starter molecule–typically a longer fatty acid (16 carbon or longer). ACP, acyl carrier protein; CoA, Coenzyme-A; FASI, fatty acid synthase type I pathway; FASII, fatty acid synthase type II pathway; FAE, fatty acid elongation pathway.
Paper: Lipid Synthesis in Protozoan Parasites: a Comparison Between Kinetoplastids and Apicomplexans. Srinivasan Ramakrishnan, et al. Prog Lipid Res. ;52(4):10.1016/j.plipres.2013.06.003. PMC3830643, F1
Pathway figure: Lipid Synthesis in Protozoan Parasites: a Comparison Between Kinetoplastids and Apicomplexans
